DNAH5 (dynein, axonemal, heavy chain 5)
Signalling relations curated in SPIKE. Organism: Homo sapiens.

- Interacts with: EIF4A2 (IP) [PMID 17353931]